A KEGG ortholog group

## Reactions catalysed
  5alpha-Pregnane-3,20-dione + NADP+ <=> Progesterone + NADPH + H+ (R02208)
  Dihydrotestosterone + NADP+ <=> Testosterone + NADPH + H+ (R02497)
  11-Deoxycorticosterone + NADPH + H+ <=> 5alpha-Dihydrodeoxycorticosterone + NADP+ (R08954)
  5alpha-Androstane-3,17-dione + NADP+ <=> Androstenedione + NADPH + H+ (R10242)
  Dolichal + NADP+ <=> ditrans,polycis-Polyprenal + NADPH + H+ (R13444)
  Dolichol + NADP+ <=> Polyprenol + NADPH + H+ (R12299)

## Pathways
  Steroid hormone biosynthesis (map00140)
  N-Glycan biosynthesis (map00510)
  Metabolic pathways (map01100)

## Modules
  C19-Steroid hormone biosynthesis, pregnenolone => testosterone => dihydrotestosterone (M00976)

## Diseases
  Congenital disorders of glycosylation type I (H00118)
  Kahrizi syndrome (H02900)

## Functional classification
  Enzymes > 1. Oxidoreductases > 1.3  Acting on the CH-CH group of donors > 1.3.1  With NAD+ or NADP+ as acceptor > 1.3.1.22  3-oxo-5alpha-steroid 4-dehydrogenase (NADP+)
  Enzymes > 1. Oxidoreductases > 1.3  Acting on the CH-CH group of donors > 1.3.1  With NAD+ or NADP+ as acceptor > 1.3.1.94  polyprenal reductase

The ortholog described above: 3-oxo-5-alpha-steroid 4-dehydrogenase 3 / polyprenol reductase
KEGG ortholog K12345
Symbol: SRD5A3
EC: 1.3.1.22, 1.3.1.94

## Genes in model organisms
  Homo sapiens (human): SRD5A3
  Mus musculus (house mouse): Srd5a3
  Drosophila melanogaster (fruit fly): CG7840
  Caenorhabditis elegans (nematode): B0024.13
  Saccharomyces cerevisiae (budding yeast): DFG10
  Arabidopsis thaliana (thale cress): AT1G72590, AT2G16530
  Rattus norvegicus (rat): Srd5a3
  Danio rerio (zebrafish): srd5a3
  Schizosaccharomyces pombe (fission yeast): dfg10
  Oryza sativa japonica (Japanese rice): OsJ_15866, OsJ_24314

## Cross-references
  GO: 0047751 0102389

## References
  Cantagrel V et al. SRD5A3 is required for converting polyprenol to dolichol and is mutated in a congenital glycosylation disorder. Cell 142:203-17 (2010) doi:10.1016/j.cell.2010.06.001
  Wilson MP et al. A pseudoautosomal glycosylation disorder prompts the revision of dolichol biosynthesis. Cell 187:3585-3601.e22 (2024) doi:10.1016/j.cell.2024.04.041
